Organism: Carboxydothermus hydrogenoformans (strain ATCC BAA-161 / DSM 6008 / Z-2901)

Sub-pathway: malonyl-CoA from acetyl-CoA
Step 1 of 1: Acetyl-coenzyme A carboxylase carboxyl transferase subunit alpha, gene accA (CHY_1142), UniProt Q3ACZ7, EC 2.1.3.15
  N(6)-carboxybiotinyl-L-lysyl-[protein] + acetyl-CoA = N(6)-biotinyl-L-lysyl-[protein] + malonyl-CoA [RHEA:54728]
  Location: Cytoplasm
  Evidence for the pathway: by sequence model
Step 1 of 1: Acetyl-coenzyme A carboxylase carboxyl transferase subunit beta, gene accD (CHY_1141), UniProt Q3ACZ8, EC 2.1.3.15
  N(6)-carboxybiotinyl-L-lysyl-[protein] + acetyl-CoA = N(6)-biotinyl-L-lysyl-[protein] + malonyl-CoA [RHEA:54728]
  Cofactors: Zn(2+)
  Location: Cytoplasm
  Evidence for the pathway: by sequence model

Pathway: malonyl-CoA biosynthesis (lipid metabolism) in Carboxydothermus hydrogenoformans (strain ATCC BAA-161 / DSM 6008 / Z-2901).
